Curated chemical-gene interactions, Comparative Toxicogenomics Database
Organism: Rattus norvegicus

Effects on cell and tissue processes:
- [Copper Sulfate affects regulation of metabolic process] which results in decreased abundance of the compound, in Feces (PMID 32027963)

Compound: N-acetylmuramic acid (MeSH C031651)
